4-nonylphenol
Homo sapiens, Comparative Toxicogenomics Database, MeSH C041594

4-nonylphenol results in increased expression of mRNA:
- B4GALT1, EEIG1, PDZK1 (PMID 14605097)
- BCL2, PCNA (PMID 15461258)
- PGR, TFF1 (PMID 16393665)
- CCN5 (PMID 23384675)
- CCND1 (PMID 26804032)
- CYP2B6 (PMID 17483497)
- FOS (PMID 24308608)
- GPER1 (PMID 29783106)

4-nonylphenol results in decreased expression of mRNA:
- CCNE1, CDKN1B (PMID 26804032)
- ERBB2, ESR1 (PMID 16393665)
- BAX (PMID 15461258)
- LAMP3 (PMID 20678512)

4-nonylphenol binds to protein:
- ESR1, ESR2 (PMID 11518614)
- AHR (PMID 20436506)
- NR1I2 (PMID 15792627)
- SHBG (PMID 25349334)

4-nonylphenol results in increased expression of protein:
- CCND1, CTSD (PMID 26804032)
- FOS, SKIL (PMID 24308608)
- CDKN1C (PMID 26027920)

4-nonylphenol results in decreased expression of protein:
- BAX, CDKN1A (PMID 26804032)
- ABCG2 (PMID 27036933)
- TNF (PMID 28490175)

4-nonylphenol results in increased phosphorylation of protein:
- CHEK1, CHEK2, H2AX, TP53 (PMID 32466334)

4-nonylphenol affects the secretion of protein:
- IFNG, IL1B, IL4, TNF (PMID 20194071)

4-nonylphenol results in increased activity of protein:
- ESR1 (PMID 25012808)
- NR1I2 (PMID 17483497)
- NR1I3 (PMID 21315811)

4-nonylphenol results in increased secretion of protein:
- CSF2, IL10 (PMID 20194071)

4-nonylphenol results in decreased activity of protein:
- HSD11B1, HSD11B2 (PMID 16184081)

4-nonylphenol results in increased activity of protein mutant form:
- ESR1 (PMID 17141713)

4-nonylphenol results in increased activity of protein alternative form:
- NR1I3 (PMID 21227907)

4-nonylphenol results in decreased phosphorylation of protein:
- SMAD3 (PMID 24308608)

Interactions in context:
- Fulvestrant affects the reaction [4-nonylphenol results in decreased expression of ABCG2 protein] (PMID 27036933)
- [4-tert-octylphenol co-treated with 4-nonylphenol] results in decreased expression of AFAP1L2 mRNA (PMID 23626723)
- 4-nonylphenol inhibits the reaction [Dihydrotestosterone results in increased activity of AR protein] (PMID 16169144)
- [4-tert-octylphenol co-treated with 4-nonylphenol] results in increased expression of B3GNT3 mRNA (PMID 23626723)
- [4-tert-octylphenol co-treated with 4-nonylphenol] results in decreased expression of CCBE1 mRNA (PMID 23626723)
- ESR1 protein inhibits the reaction [4-nonylphenol results in increased expression of CCN5 mRNA] (PMID 23384675)
- 4-nonylphenol inhibits the reaction [Acetylcholine affects the activity of [CHRNA3 protein binds to CHRNB4 protein]] (PMID 11711029)
- 4-nonylphenol promotes the reaction [Tamoxifen inhibits the reaction [Acetylcholine affects the activity of [CHRNA3 protein binds to CHRNB4 protein]]] (PMID 11711029)
- 4-nonylphenol inhibits the reaction [Acetylcholine affects the activity of [CHRNA4 protein binds to CHRNB2 protein]] (PMID 11711029)
- [4-tert-octylphenol co-treated with 4-nonylphenol] results in increased expression of COL14A1 mRNA (PMID 23626723)
- [4-tert-octylphenol co-treated with 4-nonylphenol] results in increased phosphorylation of CREB1 protein (PMID 23626723)
- Wortmannin inhibits the reaction [[4-tert-octylphenol co-treated with 4-nonylphenol] results in increased phosphorylation of CREB1 protein] (PMID 23626723)
- [4-tert-octylphenol co-treated with 4-nonylphenol] results in decreased expression of CSF1R mRNA (PMID 23626723)
- 4-nonylphenol promotes the reaction [NR1I3 protein results in increased expression of CYP2B10 mRNA] (PMID 17483497)
- [4-tert-octylphenol co-treated with 4-nonylphenol] results in decreased expression of DIO2 mRNA (PMID 23626723)
- [4-tert-octylphenol co-treated with 4-nonylphenol] results in decreased expression of DNMT3A mRNA (PMID 23626723)
- [4-tert-octylphenol co-treated with 4-nonylphenol] results in decreased expression of DNMT3A protein (PMID 23626723)
- Wortmannin inhibits the reaction [[4-tert-octylphenol co-treated with 4-nonylphenol] results in decreased expression of DNMT3A protein] (PMID 23626723)
- [4-tert-octylphenol co-treated with 4-nonylphenol] results in decreased expression of DNMT3B mRNA (PMID 23626723)
- [4-tert-octylphenol co-treated with 4-nonylphenol] results in decreased expression of DNMT3B protein (PMID 23626723)
- Wortmannin inhibits the reaction [[4-tert-octylphenol co-treated with 4-nonylphenol] results in decreased expression of DNMT3B protein] (PMID 23626723)
- [4-tert-octylphenol co-treated with 4-nonylphenol] results in decreased expression of DNMT3L mRNA (PMID 23626723)
- [4-tert-octylphenol co-treated with 4-nonylphenol] results in decreased expression of DNMT3L protein (PMID 23626723)
- Wortmannin inhibits the reaction [[4-tert-octylphenol co-treated with 4-nonylphenol] results in decreased expression of DNMT3L protein] (PMID 23626723)
- [4-tert-octylphenol co-treated with 4-nonylphenol] results in increased expression of EBF2 mRNA (PMID 23626723)
- 4-nonylphenol binds to and results in increased activity of ESR1 protein (PMID 11530281, 27633901, 29162470)
- [4-nonylphenol co-treated with ESR1 protein] results in increased expression of LTF mRNA (PMID 21783566)
- 4-nonylphenol inhibits the reaction [Estradiol binds to ESR1 protein] (PMID 12127041, 19720131)
- 4-nonylphenol binds to and results in increased activity of ESR2 protein (PMID 27633901)
- [4-nonylphenol co-treated with ESR2 protein] results in increased expression of LTF mRNA (PMID 21783566)
- [4-tert-octylphenol co-treated with 4-nonylphenol] results in increased expression of FAM153A mRNA (PMID 23626723)
- [4-tert-octylphenol co-treated with 4-nonylphenol] results in increased expression of FCGR3A mRNA (PMID 23626723)
- [4-tert-octylphenol co-treated with 4-nonylphenol] results in increased expression of GCNT4 mRNA (PMID 23626723)
- [4-tert-octylphenol co-treated with 4-nonylphenol] results in decreased expression of HAS2 mRNA (PMID 23626723)
- 4-nonylphenol inhibits the reaction [IYD protein results in increased metabolism of Monoiodotyrosine] (PMID 33352258)
- [4-tert-octylphenol co-treated with 4-nonylphenol] results in increased expression of KCNB2 mRNA (PMID 23626723)
- [4-tert-octylphenol co-treated with 4-nonylphenol] results in decreased expression of KCNV1 mRNA (PMID 23626723)
- [4-tert-octylphenol co-treated with 4-nonylphenol] results in decreased expression of KLK6 mRNA (PMID 23626723)
- [4-tert-octylphenol co-treated with 4-nonylphenol] results in decreased expression of NAALAD2 mRNA (PMID 23626723)
- [4-tert-octylphenol co-treated with 4-nonylphenol] results in decreased expression of NID1 mRNA (PMID 23626723)
- 4-nonylphenol binds to and results in increased activity of NR1I2 protein (PMID 20869355)
- 1,5-benzothiazepine analog inhibits the reaction [4-nonylphenol results in increased activity of NR1I3 protein] (PMID 21315811)
- 4-nonylphenol binds to and results in increased activity of NR1I3 protein (PMID 17483497)
- 4-nonylphenol binds to and results in increased activity of NR1I3 protein alternative form (PMID 20869355)
- 4-nonylphenol inhibits the reaction [PK 11195 results in decreased activity of NR1I3 protein] (PMID 21315811)
- 7-acetoxy-6,7-dihydro-6-(4-methoxyphenyl)pyrrolo(2,1-d)(1,5)benzothiazepine inhibits the reaction [4-nonylphenol results in increased activity of NR1I3 protein] (PMID 21315811)
- Clotrimazole inhibits the reaction [4-nonylphenol results in increased activity of NR1I3 protein] (PMID 21315811)
- PK 11195 results in decreased susceptibility to [4-nonylphenol binds to and results in increased activity of NR1I3 protein alternative form] (PMID 20869355)
- [4-tert-octylphenol co-treated with 4-nonylphenol] results in increased expression of OR10H1 mRNA (PMID 23626723)
- [4-tert-octylphenol co-treated with 4-nonylphenol] results in increased expression of OR2T10 mRNA (PMID 23626723)
- [4-tert-octylphenol co-treated with 4-nonylphenol] results in decreased expression of PPFIA4 mRNA (PMID 23626723)
- [4-tert-octylphenol co-treated with 4-nonylphenol] results in increased expression of ROPN1B mRNA (PMID 23626723)
- [4-tert-octylphenol co-treated with 4-nonylphenol] results in decreased expression of SBSPON mRNA (PMID 23626723)
- [4-tert-octylphenol co-treated with 4-nonylphenol] results in increased expression of SDR16C5 mRNA (PMID 23626723)
- [4-tert-octylphenol co-treated with 4-nonylphenol] results in increased expression of SERF1A mRNA (PMID 23626723)
- [4-tert-octylphenol co-treated with 4-nonylphenol] results in decreased expression of SLC7A7 mRNA (PMID 23626723)
- Fulvestrant inhibits the reaction [4-nonylphenol results in decreased phosphorylation of SMAD3 protein] (PMID 24308608)
- SULT1A1 protein results in increased metabolism of 4-nonylphenol (PMID 10623578)
- SULT1A3 protein results in increased metabolism of 4-nonylphenol (PMID 10623578)
- SULT1B1 protein results in increased metabolism of 4-nonylphenol (PMID 10623578)
- 4-nonylphenol inhibits the reaction [Progesterone results in increased expression of SULT1E1 mRNA] (PMID 22414680)
- SULT2A1 protein results in increased metabolism of 4-nonylphenol (PMID 10623578)
- 4-nonylphenol inhibits the reaction [Triiodothyronine results in increased activity of THRB protein] (PMID 31077750)
- [4-tert-octylphenol co-treated with 4-nonylphenol] results in increased expression of TRMT9B mRNA (PMID 23626723)
- 4-nonylphenol inhibits the reaction [Thyroxine binds to TTR protein] (PMID 31077750)
- [4-tert-octylphenol co-treated with 4-nonylphenol] results in decreased expression of VIPR1 mRNA (PMID 23626723)

Effects on cell and tissue processes:
- 4-nonylphenol inhibits the reaction [Estrogens deficiency results in increased apoptotic process], in Breast, Cell Line, Tumor (PMID 14703490)
- 4-nonylphenol results in increased cell chemotaxis, in Breast, Epithelial Cells, Cell Line, Transformed (PMID 32466334)
- 4-nonylphenol results in decreased cell migration, in Trophoblasts, Cell Line (PMID 26027920)
- 4-nonylphenol results in decreased cell population proliferation, in Breast, Cell Line, Tumor (PMID 28855101)
- 4-nonylphenol results in increased cell population proliferation, in MCF-7 Cells (PMID 24062438)
- [4-tert-octylphenol co-treated with 4-nonylphenol] results in increased cell population proliferation, in Germ Cells, Cell Line, Tumor (PMID 23626723)
- [propylparaben co-treated with butylbenzyl phthalate co-treated with 4-nonylphenol co-treated with bisphenol A] results in increased cell population proliferation, in Breast, Cell Line, Tumor (PMID 28855101)
- 4-nonylphenol results in increased DNA endoreduplication, in Trophoblasts, Cell Line (PMID 26027920)
- Fulvestrant inhibits the reaction [4-nonylphenol results in increased DNA endoreduplication], in Trophoblasts, Cell Line (PMID 26027920)
- 4-nonylphenol affects mitotic cell cycle process, in Breast, Epithelial Cells, Cell Line, Transformed (PMID 32466334)
- 4-nonylphenol affects mitotic cell cycle process, in MCF-7 Cells (PMID 32466334)
- [Doxorubicin co-treated with 4-nonylphenol] affects mitotic cell cycle process, in Breast, Epithelial Cells, Cell Line, Transformed (PMID 32466334)
- [Doxorubicin co-treated with 4-nonylphenol] affects mitotic cell cycle process, in MCF-7 Cells (PMID 32466334)
- 4-nonylphenol results in increased positive regulation of cell migration, in Prostate, Cell Line, Tumor (PMID 26804032)
- [4-nonylphenol co-treated with bisphenol A] results in increased positive regulation of cell population proliferation, in MCF-7 Cells (PMID 29783106)
- 4-nonylphenol results in increased positive regulation of cell population proliferation, in Prostate, Cell Line, Tumor (PMID 26804032)
- 4-nonylphenol results in increased positive regulation of cell population proliferation, in MCF-7 Cells (PMID 29783106)
- [4-tert-octylphenol co-treated with 4-nonylphenol co-treated with bisphenol A] results in increased positive regulation of cell population proliferation, in MCF-7 Cells (PMID 29783106)
- [4-tert-octylphenol co-treated with 4-nonylphenol] results in increased positive regulation of cell population proliferation, in MCF-7 Cells (PMID 29783106)
- bicalutamide inhibits the reaction [4-nonylphenol results in increased positive regulation of cell population proliferation], in Prostate, Cell Line, Tumor (PMID 26804032)
- [Estradiol co-treated with Diethylstilbestrol co-treated with 4-nonylphenol] results in increased positive regulation of cell population proliferation, in MCF-7 Cells (PMID 29783106)
- [Estradiol co-treated with Estrone co-treated with Estradiol co-treated with 4-tert-octylphenol co-treated with 4-nonylphenol] results in increased positive regulation of cell population proliferation, in MCF-7 Cells (PMID 29783106)
- [Estradiol co-treated with Estrone co-treated with Ethinyl Estradiol co-treated with Estriol co-treated with Diethylstilbestrol co-treated with Estradiol co-treated with 4-tert-octylphenol co-treated with 4-nonylphenol co-treated with bisphenol A] results in increased positive regulation of cell population proliferation, in MCF-7 Cells (PMID 29783106)
- [Estrone co-treated with Estriol co-treated with 4-nonylphenol co-treated with bisphenol A] results in increased positive regulation of cell population proliferation, in MCF-7 Cells (PMID 29783106)
- [Ethinyl Estradiol co-treated with Diethylstilbestrol co-treated with 4-tert-octylphenol co-treated with 4-nonylphenol co-treated with bisphenol A] results in increased positive regulation of cell population proliferation, in MCF-7 Cells (PMID 29783106)
- [Ethinyl Estradiol co-treated with Estriol co-treated with Estradiol co-treated with 4-nonylphenol] results in increased positive regulation of cell population proliferation, in MCF-7 Cells (PMID 29783106)
- 4-nonylphenol results in increased stress granule assembly, in Bone and Bones, Cell Line, Tumor (PMID 33431410)
- 4-nonylphenol results in decreased tumor necrosis factor production, in Blood (PMID 28490175)
